Organism: Homo sapiens

Regulation collected from pathway and interaction resources:
Binding partners, no direction known: ASXL2 [HINT, HuRI, IntAct; PMID 33961781, 32296183]; DUSP12 [HPRD, SPIKE; PMID 16169070, 16713569]

Intercellular roles and location: intracellular

Target: MBD6
Identifier: Q96DN6
Protein name: Methyl-CpG-binding domain protein 6